Organism: Homo sapiens
Copies in the complex: 5

Function:
Phospholamban has been postulated to regulate the activity of the calcium pump of cardiac sarcoplasmic reticulum

Enzyme or complex: Cardiac phospholamban (PLN, UniProt P26678)